Reaction: Sulfochenodeoxycholate [side 1] + H(+) [side 2] + ADP [side 2] + phosphate [side 2] = Sulfochenodeoxycholate [side 2] + ATP [side 2] + H2O [side 2]
Mass and charge balanced. Transport between compartments.
Compounds:
- Sulfochenodeoxycholate (MNXM163000; biggM:HC02220), C24H40O7S, charge 0, SMILES C[C@H](CCC(=O)O)[C@H]1CC[C@H]2[C@@H]3C(O)C[C@@H]4C[C@H](OS(=O)(=O)O)CC[C@]4(C)[C@H]3CC[C@]12C
- H(+) (MNXM1; mnx:PROTON), H, charge 1, SMILES [H+]
- ADP (MNXM40333; chebi:456216), C10H12N5O10P2, charge -3, SMILES NC1=NC=NC2=C1N=CN2[C@@H]1O[C@H](COP(=O)([O-])OP(=O)([O-])[O-])[C@@H](O)[C@H]1O
- phosphate (MNXM9; chebi:43474), HO4P, charge -2, SMILES [H]OP(=O)([O-])[O-]
- ATP (MNXM3; chebi:30616), C10H12N5O13P3, charge -4, SMILES NC1=NC=NC2=C1N=CN2[C@@H]1O[C@H](COP(=O)([O-])OP(=O)([O-])OP(=O)([O-])[O-])[C@@H](O)[C@H]1O
- H2O (WATER; mnx:WATER), H2O, charge 0, SMILES [H]O[H]

The same reaction in each source database:
- BiGG: ADP C10H12N5O10P2 [cytosol] + H+ [cytosol] + Phosphate [cytosol] + Sulfochenodeoxycholate [extracellular] = ATP C10H12N5O13P3 [cytosol] + H2O H2O [cytosol] + Sulfochenodeoxycholate [cytosol]

Names: Transport of Bile Acid, Sulfochenodeoxycholate, Active Transport

Source identifiers: BiGG HC02220te
MetaNetX MNXR158095
